Organism: Oryctolagus cuniculus
Source: iPTMnet
Note: the organism is that of the substrates

Substrates (phosphorylation sites) (1):
- GYS1 (glycogen synthase 1): S641 (UniProt); PMID 14593110

Enzyme: PASK
